Overall mechanistic pathways of resveratrol in the cells
Therapeutic Potential of Resveratrol in Cancer and Neurodegenerative Disorders: A Current Review. Kenly Wuputra, et al. Biofactors. 2026 Jan 26;52(1). PMC12835470, F5

Overall mechanistic pathways of resveratrol in the cells. RSV loaded mesoporous nanoparticles were applied to the cells and then it transmitted to various signal pathways to control the functions such as autophagy, ferroptosis, transcription, apoptosis, angiogenesis and tumor cell proliferation. silent information regulator 1 (SIRT1), Adenosine monophosphate kinase (AMPK), mammalian target of rapamycin (mTOR), Superoxide dismutase (SOD), reactive oxygen species (ROS), Lipid peroxidase (LPO), glutathione peroxidase 4 (GPX4), protein kinase C (PKC), nuclear factor kappa B (NF‐κB), activation factor 1 (AP1), and hypoxia inducing factor 1 alfa (HIF 1α)

Text mining of the figure suggests these Homo sapiens genes: SIRT1, MTOR, FOXO3, SIRT3, SOD1, LPO, STAT3, HIF1A
